NAD+ synthase (glutamine-hydrolysing) (Glutamine-dependent NAD(+) synthetase, nadsyn1, UniProt A0A1L8GIT4)

Organism: not recorded
EC: 6.3.5.1

Reactions catalysed
Adenosine triphosphate + Nicotinic acid adenine dinucleotide + L-Glutamine + Water => Adenosine monophosphate + Pyrophosphate + NAD + L-Glutamic acid